A compound

## Properties
- Formula: C15H20O2
- Exact mass: 232.1463
- Mol weight: 232.32

## Classification
- Phytochemical compounds > Terpenoids > Sesquiterpenoids (C15) > Eudesmanes

Name of this compound: alpha-Cyclocostunolide
KEGG compound C09383

## Cross-references
- CAS: 2221-81-0
- PubChem: 11574
- KNApSAcK: C00003241
- NIKKAJI: J15.094K
